Pathway figure: Signalling pathway triggered by IL-1B affecting proliferation and death in RS4:11 leukaemic lymphoblasts
Paper: IL-1β Controls Proliferation, Apoptosis, and Necroptosis Through the PI3K/AKT/Src/NF-κB Pathway in Leukaemic Lymphoblasts. Zitlal-Lin Victoria-Avila, et al. Biomedicines. 2026 Jan;14(1). PMC12839291, F5
Candidate Homo sapiens genes, from OCR of the figure and alias matching: IL1A, IL1B, PIK3CA, PIK3CB, PIK3CD, PIK3CG, PIK3R3, PIK3R4, PIK3R5, PIK3R6, PIK3R1, PIK3R2, AKT1, AKT2, AKT3, SRC, FGR, FYN, YES1, RELA, SYT1, GORASP1, WNK1, CD40, ARHGEF7, ASCC1, H3P40, IKBKB, RIPK1, NFKB1, RELB, REL, NFKB2, BIRC2, BCL2

Caption: Signalling pathway triggered by IL-1β affecting proliferation and death in RS4:11 leukaemic lymphoblasts. A model is proposed based on the results obtained in this study and previously reported data on the targeting of PI3K/AKT to IKKβ, Src to IKKβ (Src is likely to phosphorylate IKKβ)., and IKKβ to the p65 subunit of NF-κB, leading to its translocation to the nucleus. IL-1β binds to its receptor on leukaemic lymphoblasts, recruiting and activating PI3K/AKT and Src at this receptor. These kinases then activate IKKβ, which phosphorylates the p65 subunit of NF-κB, causing it to translocate to the nucleus. Once in the nucleus, NF-κB induces the transcription of target genes such as cyclin D1, Bcl-2, and cIAP1. Overexpression of cyclin D1 can increase proliferation. Higher levels of Bcl-2 and cIAP1 may be associated with inhibition of apoptosis, and cIAP1 might also help limit necroptosis through the ubiquitination of RIPK1 and its subsequent degradation. Created in BioRender. Gudiño garcía, A. (2025) https://BioRender.com/chl9kru
